thiosulfate disproportionation IV (rhodanese)

Organisms with evidence: Azotobacter vinelandii, Bos taurus, Escherichia coli K-12 substr. MG1655, Mammalia, Starkeya novella
Source: MetaCyc

Identifier: PWY-5350
Pathway class: Thiosulfate Disproportionation
Expected taxonomic range: Bacteria; Eukaryota
References: PMID 3480285, 2983992, 10788330, 18685272, 4552952, 10762072, 6430704, 10735872, 14086740, 5333153, 6357923, 3073057

Summary:
General Background

The inorganic sulfur compound thiosulfate contains two sulfur atoms: a sulfone-sulfur (oxidation state +V), and a sulfane-sulfur (oxidation state -I). At low pH thiosulfate decomposes spontaneously to sulfite and elemental sulfur [PMID 4552952]. At neutral pH the compound is relatively stable, but several types of bacteria can catalyze its disproportionation in a process in which thiosulfate serves as both an electron donor and an electron acceptor.

Several types of enzymes have been described that are able to catalyze the disproportionation of thiosulfate. These enzymes have been differentiated based on the nature of the electron donor: some enzymes require thiols for this purpose, others utilize organic electron donors such as pyruvate, as well as molecular hydrogen in the presence of a hydrogenase, and some enzymes have only been active in vitro when coupled to cyanide. These three classes of enzymes are described in the pathways thiosulfate disproportionation I (thiol-dependent), thiosulfate disproportionation II (non thiol-dependent) and thiosulfate disproportionation III (rhodanese), respectively.

About This Pathway

Thiosulfate sulfurtransferase is more often referred to by the name rhodanese, from the German word for thiocyanate, "rhodanid". The enzyme catalyzes the transfer of a sulfur atom from suitable sulfur donors to nucleophilic sulfur acceptors. The original description of rhodanese, purified from bovine mitochondria, used thiosulfate and cyanide for this purpose. Rhodanese is a widespread enzyme, and has been detected in many major phyla, both prokaryotic and eukaryotic [PMID 6357923]. Despite its ubiquity, the physiological role of rhodanese has not yet been established unambiguously. It has been suggested that rhodanese is involved in detoxification of cyanide in both mammals [PMID 3073057, 10762072] and bacteria [PMID 18685272]. It has also been proposed that rhodanese, using the dithiol dihydrolipoate as the sulfur acceptor, may act as a sulfur insertase involved in the formation of prosthetic groups in iron-sulfur proteins, such as ferredoxin [PMID 6430704, 2983992].

Rhodanese performs the reaction by a double displacement formal mechanism. The crystal structure of rhodanese from Azotobacter vinelandii has been determined at 1.8 Å, and the study revealed that the active form of the enzyme is a persulfide, where a sulfur is attached to the active cysteine residue [PMID 10788330]. Unlike the enzyme thiosulfate—thiol sulfurtransferase, which catalyzes a similar reaction in which thiosulfate is disproportionated into sulfite and hydrogen sulfide, monothiols such as glutathione are poor substrates for rhodanese [PMID 14086740, 5333153, 10735872].

The distinction between thiosulfate reductase and rhodanese is not always straight forward. For example, Aird et al purified an enzyme from Acinetobacter calcoaceticus that could catalyze either reaction under different conditions [PMID 3480285].

Steps:
1. thiosulfate + hydrogen cyanide => 2 H+ + sulfite + thiocyanate (EC 2.8.1.1; THIOSULFATE-SULFURTRANSFERASE-RXN)
   enzyme: thiosulfate sulfurtransferase [Saccharomyces cerevisiae], encoded by TUM1 (YOR251C); located in mitochondrion, cytoplasm
   enzyme: thiosulfate sulfurtransferase [Escherichia coli], encoded by pspE (b1308); inhibited by sulfite, sulfate, phosphate, acetate; located in periplasm (sensu Gram-negative Bacteria)
   enzyme: thiosulfate sulfurtransferase [Escherichia coli], encoded by glpE (b3425), sseA (b2521); located in cytosol
   enzyme: thiosulfate sulfurtransferase [Azotobacter vinelandii], encoded by rhdA (P52197)
   enzyme: thiosulfite-cleaving enzyme, gene not recorded (protein thiosulfite-cleaving enzyme subunit); inhibited by L-cysteine, 2-mercaptoethanol
   enzyme: thiosulfate-sulfurtransferase [Escherichia coli], encoded by ygaP (b2668); located in inner membrane (sensu Gram-negative Bacteria)
   enzyme: thiosulfate sulfurtransferase [Homo sapiens], encoded by TST (Q16762); located in extracellular space, mitochondrial inner membrane, mitochondrion, mitochondrial lumen

Genes (7): TUM1, pspE, glpE, rhdA, ygaP, sseA, TST
